Fatty Acid Degradation in Clostridioides difficile 630
Subsystem of iCN900, a genome-scale metabolic model of Clostridioides difficile 630. It holds 36 reactions and 10 genes.

1. Acyl-CoA dehydrogenase (butanoyl-CoA)
   Crotonoyl-CoA + Flavin adenine dinucleotide reduced <=> Butanoyl-CoA + Flavin adenine dinucleotide oxidized  (cytosol)
   Genes: etfA3 or etfB3 or bcd2

2. OX3HECOA
   Coenzyme A + 3-Oxohexanoyl-CoA|3-Ketohexanoyl-CoA <=> Acetyl-CoA + Butanoyl-CoA + H+  (cytosol)
   Genes: thlA1 or thlA2 or CD630_29700

3. OCAM
   Coenzyme A + 3-oxo-palmitoyl-coa <=> Acetyl-CoA + Myristoyl-CoA  (cytosol)
   Genes: thlA1 or thlA2 or CD630_29700

4. O3CCO
   Coenzyme A + 3-oxo-myristoyl-coa <=> Acetyl-CoA + Dodecanoyl-CoA + 2 H+  (cytosol)
   Genes: thlA1 or thlA2 or CD630_29700

5. ODCOA
   Coenzyme A + 3-oxo-dodecanoyl-coa <=> Acetyl-CoA + Decanoyl-CoA  (cytosol)
   Genes: thlA1 or thlA2 or CD630_29700

6. OX3COA
   Coenzyme A + 3-oxo-dodecanoyl-coa <=> Acetyl-CoA + Octanoyl-CoA  (cytosol)
   Genes: thlA1 or thlA2 or CD630_29700

7. THEXCOA
   Coenzyme A + 3-oxo-octanoyl-coa <=> Acetyl-CoA + 4 H+ + Hexacosanoyl-CoA  (cytosol)
   Genes: thlA1 or thlA2 or CD630_29700

8. ACCOAS
   Acetoacetyl-CoA + Coenzyme A <=> Acetyl-CoA  (cytosol)
   Genes: thlA1 or thlA2

9. HEXR
   Hexacosanoyl-CoA + Nicotinamide adenine dinucleotide => H+ + Nicotinamide adenine dinucleotide - reduced + Trans hex-2-enoyl-coa  (cytosol)

10. THEXH
   H2O + Trans hex-2-enoyl-coa <=> (S)-Hydroxyhexanoyl-CoA  (cytosol)

11. H3EXR
   (S)-Hydroxyhexanoyl-CoA + Nicotinamide adenine dinucleotide <=> 4 H+ + Nicotinamide adenine dinucleotide - reduced + 3-Oxohexanoyl-CoA|3-Ketohexanoyl-CoA  (cytosol)

12. OCTR
   Nicotinamide adenine dinucleotide + Octanoyl-CoA => H+ + Nicotinamide adenine dinucleotide - reduced + Trans oct-2-enoyl-coa  (cytosol)

13. TOCTH
   H2O + Trans oct-2-enoyl-coa <=> (S)-3-Hydroxyoctanoyl-CoA  (cytosol)

14. O3CTR
   Nicotinamide adenine dinucleotide + (S)-3-Hydroxyoctanoyl-CoA <=> H+ + Nicotinamide adenine dinucleotide - reduced + 3-oxo-octanoyl-coa  (cytosol)

15. DECCR
   Decanoyl-CoA + Nicotinamide adenine dinucleotide => (2E)-dec-2-enoyl-coa + H+ + Nicotinamide adenine dinucleotide - reduced  (cytosol)

16. DEC22H
   (2E)-dec-2-enoyl-coa + H2O <=> (S)-Hydroxydecanoyl-CoA  (cytosol)

17. D3CCR
   (S)-Hydroxydecanoyl-CoA + Nicotinamide adenine dinucleotide <=> 9 H+ + Nicotinamide adenine dinucleotide - reduced + 3-oxo-dodecanoyl-coa  (cytosol)

18. DDDR
   Dodecanoyl-CoA + Nicotinamide adenine dinucleotide => (2E)-dodec-2-enoyl-coa + H+ + Nicotinamide adenine dinucleotide - reduced  (cytosol)

19. DDH
   (2E)-dodec-2-enoyl-coa + H2O <=> (S)-3-Hydroxydodecanoyl-CoA  (cytosol)

20. D3OR
   (S)-3-Hydroxydodecanoyl-CoA + Nicotinamide adenine dinucleotide <=> H+ + Nicotinamide adenine dinucleotide - reduced + 3-oxo-dodecanoyl-coa  (cytosol)

21. MYTR
   Myristoyl-CoA + Nicotinamide adenine dinucleotide => H+ + Nicotinamide adenine dinucleotide - reduced + Trans tetradec-2-enoyl-coa  (cytosol)

22. TTH
   H2O + Trans tetradec-2-enoyl-coa <=> (S)-3-Hydroxytetradecanoyl-CoA  (cytosol)

23. M3R
   H+ + (S)-3-Hydroxytetradecanoyl-CoA + Nicotinamide adenine dinucleotide <=> Nicotinamide adenine dinucleotide - reduced + 3-oxo-myristoyl-coa  (cytosol)

24. BTCR
   Butanoyl-CoA + Nicotinamide adenine dinucleotide => But-2-enoyl-coa + H+ + Nicotinamide adenine dinucleotide - reduced  (cytosol)

25. BUTH
   But-2-enoyl-coa + H2O <=> (S)-3-Hydroxybutanoyl-CoA  (cytosol)

26. 3-hydroxyacyl-CoA dehydrogenase (acetoacetyl-CoA), EC 1.1.1.35
   (S)-3-Hydroxybutanoyl-CoA + Nicotinamide adenine dinucleotide => Acetoacetyl-CoA + H+ + Nicotinamide adenine dinucleotide - reduced  (cytosol)
   Genes: hbd

27. HBCH
   (S)-3-Hydroxybutanoyl-CoA + 4 H+ => Crotonyl-CoA + H2O  (cytosol)
   Genes: crt1 or crt2

28. 3 hydroxyacyl CoA dehydratase  3 hydroxybutanoyl CoA
   (S)-3-Hydroxybutanoyl-CoA <=> (R)-3-Hydroxybutyryl-CoA  (cytosol)

29. R hydroxy acyl CoA thioesterase  C40
   (R)-3-Hydroxybutyryl-CoA + H2O => (R)-3-Hydroxybutanoate + Coenzyme A + H+  (cytosol)
   Genes: CD630_19660

30. Acetoacetyl-CoA:acetate CoA-transferase, EC 6.2.1.16
   Acetoacetate + ATP + Coenzyme A => Acetoacetyl-CoA + AMP + Diphosphate  (cytosol)

31. MCOAH
   Coenzyme A + Myristoyl-[acp] => Holo[acp] + Myristoyl-CoA  (cytosol)
   Genes: CD630_19660

32. PCOAH
   Coenzyme A + Palmitoyl-[acp] <=> Holo[acp] + Palmitoyl-CoA  (cytosol)
   Genes: CD630_19660

33. SRCOAH
   Coenzyme A + Stearoyl-Acp <=> Holo[acp] + Stearoyl-CoA  (cytosol)
   Genes: CD630_19660

34. PTHEX
   Nicotinamide adenine dinucleotide + Palmitoyl-CoA => H+ + Nicotinamide adenine dinucleotide - reduced + Trans hexadecenoyl-coa  (cytosol)

35. TRE6PP2
   H2O + Trans hexadecenoyl-coa <=> (S)-3-Hydroxyhexadecanoyl-CoA  (cytosol)

36. P3OR
   Nicotinamide adenine dinucleotide + (S)-3-Hydroxyhexadecanoyl-CoA <=> H+ + Nicotinamide adenine dinucleotide - reduced + 3-oxo-palmitoyl-coa  (cytosol)

Genes: thlA1, thlA2, CD630_29700, hbd, etfA3, etfB3, bcd2, crt1, crt2, CD630_19660